Pyrimidine Metabolism
Source: PathBank, through Pathway Commons. Organism: Homo sapiens.
These relations were computed from reaction records, so a cited paper may support only one of the underlying steps.

Relations between its molecules:
- AK3 catalyses a step that precedes the step catalysed by CANT1, CTPS1, ITPA, NME6.
- CAD catalyses a step that precedes the step catalysed by DHODH [PMID 165196, 2565865, 6105839, 8619816, 9693067, 10727948 and 2 more].
- CANT1 catalyses a step that precedes the step catalysed by CMPK2, NT5C2, RRM2, RRM2B, TYMS.
- CDA catalyses a step that precedes the step catalysed by TK1 [PMID 7923172, 8001985, 8422236, 9342341, 12535661, 14744791 and 2 more]; TYMP [PMID 7284378, 7923172].
- CMPK1 catalyses a step that precedes the step catalysed by AK3; NME6 [PMID 10462544, 11912132]; RRM2B [PMID 6997299, 8483833, 10462544, 11912132]; RRM2 [PMID 10462544, 11912132, 14729598, 16376858].
- CMPK2 catalyses a step that precedes the step catalysed by AK3, NME6, NT5C2, RRM2B; RRM2 [PMID 16376858].
- CTPS1 catalyses a step that precedes the step catalysed by CANT1 [PMID 16179339]; NME6.
- DCTD catalyses a step that precedes the step catalysed by TYMS [PMID 2243092, 2656695, 7642519, 7685356, 8448179, 11278511 and 1 more].
- DPYD catalyses a step that precedes the step catalysed by DPYS [PMID 1512248, 8083224, 8221682, 8973361, 9718352, 14705962].
- DPYS catalyses a step that precedes the step catalysed by UPB1 [PMID 9718352, 10989446, 11508704, 15385443].
- DUT catalyses a step that precedes the step catalysed by TYMS [PMID 2656695, 8631816].
- GDA catalyses a step that precedes the step catalysed by UCKL1, UPP2.
- ITPA catalyses a step that precedes the step catalysed by CMPK1, CMPK2; NT5C2 [PMID 1383219, 2159925, 2549385, 2848805, 11133996, 11278832 and 8 more].
- NME6 catalyses a step that precedes the step catalysed by AK3, CANT1, CMPK2, RRM2B, TYMS; CTPS1 [PMID 16179339]; ITPA [PMID 7050910, 10727395, 11278832]; RRM2 [PMID 14729598, 16376858].
- NT5C2 catalyses a step that precedes the step catalysed by CDA, GDA, TYMP, UPP2.
- RRM2 catalyses a step that precedes the step catalysed by NME6 [PMID 14729598, 16376858]; TYMS.
- RRM2B catalyses a step that precedes the step catalysed by NME6, TYMS.
- TK1 catalyses a step that precedes the step catalysed by TYMS [PMID 2243092, 2656695, 9342341, 12535661, 14967037, 15611477].
- TYMP catalyses a step that precedes the step catalysed by DPYD [PMID 718961, 1512248, 1590793, 7028324, 7284378, 8221682 and 2 more].
- TYMS catalyses a step that precedes the step catalysed by NME6, NT5C2.
- UCKL1 catalyses a step that precedes the step catalysed by CMPK1 [PMID 11912132]; CMPK2, DCTD.
- UPP2 catalyses a step that precedes the step catalysed by DPYD [PMID 1512248, 6087295, 7488099, 8083224, 8221682, 9305963 and 5 more].
- (6R)-5,10-methylenetetrahydrofolate(2-) is consumed under control of TYMS [PMID 2243092, 14967037].
- 2'-deoxycytidine is consumed under control of CDA [PMID 7923172, 8001985, 8422236, 14744791, 15087440, 15689149]; UCKL1.
- UTP is consumed under control of CANT1, CTPS1, ITPA, NME6.
- Each of N-carbamoyl-L-aspartic acid, carbamoyl phosphate, L-glutamine is consumed under control of CAD.
- 5,6-dihydrouracil is consumed under control of DPYS [PMID 8973361, 9718352].
- 2'-deoxycytosine 5'-monophosphate is consumed under control of CMPK2, DCTD, NT5C2.
- 2'-deoxyuridine is consumed under control of TK1 [PMID 9342341, 12535661, 15611477]; TYMP [PMID 7284378].
- Each of 1,4-benzoquinone, (S)-dihydroorotic acid is consumed under control of DHODH.
- uridine 5'-monophosphate is consumed under control of CMPK1, CMPK2, NT5C2.
- Each of 3-ureidoisobutyric acid, N-carbamoyl-beta-alanine is consumed under control of UPB1.
- uridine is consumed under control of UCKL1 [PMID 195585, 11306702, 12199906, 14609716, 15130468]; UPP2 [PMID 7488099, 11278417, 12084455, 12849978, 19291308].
- ADP is consumed under control of AK3 [PMID 11485571]; NME6.
- dTMP is consumed under control of NT5C2, TYMS.
- CDP is consumed under control of CANT1, CMPK2, NME6, RRM2, RRM2B.
- cytidine 5'-monophosphate is consumed under control of CMPK2, NT5C2.
- hydrogencarbonate is consumed under control of CAD [PMID 19472, 4684686, 8619816].
- cytidine is consumed under control of GDA.
- Each of uracil, thymine is consumed under control of DPYD [PMID 1512248, 8083224, 8221682, 14705962].
- Each of dUMP, dUDP is consumed under control of TYMS.
- dUTP is consumed under control of DUT [PMID 8631816, 9070952, 12799180]; NME6.
- UDP is consumed under control of AK3, CANT1, NME6, RRM2, RRM2B.
- Each of CTP, dTTP is consumed under control of CANT1, NME6.
- thymidine is consumed under control of TK1 [PMID 1063125, 2026611, 3335503, 3372530, 8340387, 15733844]; TYMP [PMID 718961, 1590793, 7028324, 7284378, 9693094, 11103787].
- dTDP is consumed under control of CANT1, NME6, TYMS.
- thioredoxin disulfide is consumed under control of RRM2B [PMID 6997299, 8483833]; RRM2.
- phosphate(3-) is consumed under control of TYMP, UPP2.
- 5,6-dihydrothymine is consumed under control of DPYS [PMID 9718352].
- dCDP is consumed under control of NME6.
- (6R)-5,10-methylenetetrahydrofolate(2-) is used to produce dTMP, dihydrofolic acid.
- 2'-deoxycytidine is used to produce 2'-deoxycytosine 5'-monophosphate, ammonia; 2'-deoxyuridine [PMID 7923172, 8001985, 8422236, 14744791, 15087440, 15689149].
- UTP is used to produce ATP, CTP, UDP, dCTP, uridine 5'-monophosphate.
- orotidine 5'-phosphate is used to produce 5-O-phosphono-alpha-D-ribofuranosyl diphosphate, orotic acid, uridine 5'-monophosphate.
- N-carbamoyl-L-aspartic acid is used to produce (S)-dihydroorotic acid.
- 5,6-dihydrouracil is used to produce N-carbamoyl-beta-alanine.
- 2'-deoxycytosine 5'-monophosphate is used to produce 2'-deoxycytidine, ammonia, dCDP, dUMP.
- 2'-deoxyuridine is used to produce uracil [PMID 1590793, 6087295, 7284378, 7488099, 9305963, 11278417 and 3 more]; 2-deoxy-D-ribofuranose 1-phosphate, dUMP.
- Each of 1,4-benzoquinone, (S)-dihydroorotic acid is used to produce hydroquinone, orotic acid.
- uridine 5'-monophosphate is used to produce UDP, uridine.
- 3-ureidoisobutyric acid is used to produce 3-aminoisobutyric acid, ammonia.
- uridine is used to produce alpha-D-ribose 1-phosphate, uridine 5'-monophosphate; uracil [PMID 7488099, 11278417, 12084455, 12849978, 19291308].
- Each of orotic acid, 5-O-phosphono-alpha-D-ribofuranosyl diphosphate is used to produce orotidine 5'-phosphate.
- ADP is used to produce ATP, UTP, dUDP.
- dTMP is used to produce dTDP, thymidine.
- CDP is used to produce ATP, CTP, cytidine 5'-monophosphate, dCDP, thioredoxin.
- cytidine 5'-monophosphate is used to produce CDP, cytidine.
- Each of hydrogencarbonate, L-glutamine is used to produce carbamoyl phosphate.
- cytidine is used to produce ammonia; uridine [PMID 7923172, 8001985, 8422236, 14744791, 15087440, 15689149].
- uracil is used to produce 5,6-dihydrouracil [PMID 1260500, 1512248, 8083224, 8221682].
- dUMP is used to produce dTMP, dUDP, dihydrofolic acid.
- dUTP is used to produce ATP, dUDP, dUMP.
- UDP is used to produce UTP, dUDP, uridine 5'-monophosphate.
- carbamoyl phosphate is used to produce N-carbamoyl-L-aspartic acid.
- CTP is used to produce ATP, CDP.
- thymidine is used to produce 2-deoxy-D-ribofuranose 1-phosphate, dTMP; thymine [PMID 718961, 1590793, 7028324, 7284378, 9693094, 14725767].
- thymine is used to produce 5,6-dihydrothymine [PMID 1260500, 1512248, 8083224, 8221682, 8615641].
- dTDP is used to produce ATP, dTMP, dTTP.
- dTTP is used to produce ATP, dTDP.
- thioredoxin disulfide is used to produce dCDP, thioredoxin.
- N-carbamoyl-beta-alanine is used to produce ammonia, beta-alanine.
- phosphate(3-) is used to produce 2-deoxy-D-ribofuranose 1-phosphate, alpha-D-ribose 1-phosphate, thymine, uracil.
- 5,6-dihydrothymine is used to produce 3-ureidoisobutyric acid.
- dCDP is used to produce dCTP.
- dUDP is used to produce ATP, dUMP.
- AK3 controls production of UTP.
- CAD controls production of (S)-dihydroorotic acid, N-carbamoyl-L-aspartic acid, carbamoyl phosphate.
- CANT1 controls production of CDP, UDP, cytidine 5'-monophosphate, dTDP, dTMP, uridine 5'-monophosphate.
- CDA controls production of ammonia; 2'-deoxyuridine [PMID 7923172, 8001985, 8422236, 14744791, 15087440, 15689149].
- CMPK1 controls production of UDP.
- CMPK2 controls production of CDP, UDP, cytidine 5'-monophosphate, dCDP.
- CTPS1 controls production of CTP, dCTP.
- DCTD controls production of ammonia, dUMP.
- DHODH controls production of hydroquinone, orotic acid.
- DPYD controls production of 5,6-dihydrothymine, 5,6-dihydrouracil [PMID 1512248, 8083224, 8221682, 14705962].
- DPYS controls production of 3-ureidoisobutyric acid, N-carbamoyl-beta-alanine.
- DUT controls production of dUMP.
- GDA controls production of ammonia, uridine.
- ITPA controls production of uridine 5'-monophosphate.
- NME6 controls production of ATP, CDP, CTP, UDP, UTP, dCTP, dTDP, dTTP, dUDP.
- NT5C2 controls production of 2'-deoxycytidine, cytidine, thymidine, uridine.
- Each of RRM2, RRM2B controls production of dCDP, dUDP, thioredoxin.
- TK1 controls production of dTMP, dUMP.
- TYMP controls production of uracil [PMID 7284378]; thymine [PMID 718961, 1590793, 7028324, 7284378, 9693094, 11103787]; 2-deoxy-D-ribofuranose 1-phosphate.
- TYMS controls production of dTDP, dTMP, dUDP, dUMP, dihydrofolic acid.
- UCKL1 controls production of 2'-deoxycytosine 5'-monophosphate, uridine 5'-monophosphate.
- UPB1 controls production of 3-aminoisobutyric acid, ammonia, beta-alanine.
- UPP2 controls production of alpha-D-ribose 1-phosphate; uracil [PMID 6087295, 7488099, 9305963, 11278417, 12084455, 12849978 and 1 more].
- (6R)-5,10-methylenetetrahydrofolate(2-) reacts with dUMP.
- UTP reacts with ADP.
- Each of 2'-deoxyuridine, uridine, thymidine reacts with phosphate(3-).
- 1,4-benzoquinone reacts with (S)-dihydroorotic acid.
- orotic acid reacts with 5-O-phosphono-alpha-D-ribofuranosyl diphosphate.
- ADP reacts with CDP, CTP, UDP, dTDP, dTTP, dUDP; dUTP [PMID 7050910, 9099850].
- CDP reacts with thioredoxin disulfide.
- hydrogencarbonate reacts with L-glutamine.
- Found in complexes with one another: RRM2, RRM2B.

Genes (24): AK3, CAD, CANT1, CDA, CMPK1, CMPK2, CTPS1, DCTD, DHODH, DPYD, DPYS, DUT, GDA, ITPA, NME6, NT5C2, RRM2, RRM2B, TK1, TYMP, TYMS, UCKL1, UPB1, UPP2
Small molecules (48): (6R)-5,10-methylenetetrahydrofolate(2-); (S)-dihydroorotic acid; 1,4-benzoquinone; 2'-deoxycytidine; 2'-deoxycytosine 5'-monophosphate; 2'-deoxyuridine; 2-deoxy-D-ribofuranose 1-phosphate; 3-aminoisobutyric acid; 3-ureidoisobutyric acid; 5,6-dihydrothymine; 5,6-dihydrouracil; 5-O-phosphono-alpha-D-ribofuranosyl diphosphate; ADP; ATP; CDP; CTP; L-glutamine; N-carbamoyl-L-aspartic acid; N-carbamoyl-beta-alanine; UDP; UTP; alpha-D-ribose 1-phosphate; ammonia; beta-alanine; carbamoyl phosphate; cytidine; cytidine 5'-monophosphate; dCDP; dCTP; dTDP; dTMP; dTTP; dUDP; dUMP; dUTP; dihydrofolic acid; hydrogencarbonate; hydroquinone; orotic acid; orotidine 5'-phosphate; phosphate(3-); thioredoxin; thioredoxin disulfide; thymidine; thymine; uracil; uridine; uridine 5'-monophosphate